NG-391 biosynthetic gene cluster (FunBGCs FBGC00595)

Organism: Metarhizium anisopliae ARSEF 2575
Core enzymes: PKS-NRPS

Genes, in cluster order
- orf2 (ACS68552.1): glutathione S-transferase Orf2
- orf3 (ACS68553.1): alpha/beta hydrolase Orf3
- ngs1 (ACS68554.1): polyketide synthase-nonribosomal peptide synthetase NGS1
- orf5 (ACS68555.1): hypothetical protein Orf5
- orf6 (ACS68556.1): major facilitator superfamily transporter Orf6

References: PMID 20355253, doi:10.1007/s00294-010-0288-0